A KEGG ortholog group

Reactions catalysed
L-Aspartate + 2-Oxoglutarate <=> Oxaloacetate + L-Glutamate (R00355)
L-Phenylalanine + 2-Oxoglutarate <=> Phenylpyruvate + L-Glutamate (R00694)
L-Tyrosine + 2-Oxoglutarate <=> 3-(4-Hydroxyphenyl)pyruvate + L-Glutamate (R00734)
L-Cysteine + 2-Oxoglutarate <=> Mercaptopyruvate + Glutamate (R00896)
L-Cysteate + 2-Oxoglutarate <=> 3-Sulfopyruvate + L-Glutamate (R02433)
3-Sulfino-L-alanine + 2-Oxoglutarate <=> 3-Sulfinylpyruvate + L-Glutamate (R02619)
L-erythro-4-Hydroxyglutamate + 2-Oxoglutarate <=> (4R)-4-Hydroxy-2-oxoglutarate + L-Glutamate (R05052)

Pathways
Arginine biosynthesis (map00220)
Alanine, aspartate and glutamate metabolism (map00250)
Cysteine and methionine metabolism (map00270)
Arginine and proline metabolism (map00330)
Tyrosine metabolism (map00350)
Phenylalanine metabolism (map00360)
Phenylalanine, tyrosine and tryptophan biosynthesis (map00400)
Novobiocin biosynthesis (map00401)
Isoquinoline alkaloid biosynthesis (map00950)
Tropane, piperidine and pyridine alkaloid biosynthesis (map00960)
Metabolic pathways (map01100)
Biosynthesis of secondary metabolites (map01110)
2-Oxocarboxylic acid metabolism (map01210)
Biosynthesis of amino acids (map01230)

Functional classification
KEGG Orthology (KO) > Brite Hierarchies > Protein families: metabolism > Amino acid related enzymes
Enzymes > 2. Transferases > 2.6  Transferring nitrogenous groups > 2.6.1  Transaminases > 2.6.1.1  aspartate transaminase
Amino acid related enzymes > Aminotransferase (transaminase) > Class I

Name of this ortholog: aspartate aminotransferase
KEGG ortholog K00812
Symbol: aspB
EC: 2.6.1.1

Genes in model organisms
Bacillus subtilis subsp. subtilis 168: aspB
Synechocystis sp. PCC 6803: aspC

Cross-references
COG: COG0436
GO: 0004069

References
Guccione E et al. Amino acid-dependent growth of Campylobacter jejuni: key roles for aspartase (AspA) under microaerobic and oxygen-limited conditions and identification of AspB (Cj0762), essential for growth on glutamate. Mol Microbiol 69:77-93 (2008) doi:10.1111/j.1365-2958.2008.06263.x
